ITIH2 (Homo sapiens): relations recorded in Comparative Toxicogenomics Database
Pathway Commons computed the links between genes from records about chemicals. Many just mean that two genes share a chemical or a treatment in the cited papers.

ITIH2 has its state changed by ABCG2 [PMID 23896426, 37660740]; ADRA1A [PMID 16768462, 20030735]; ADRA1B [PMID 16768462, 20030735]; ADRA1D [PMID 16768462, 20030735]; ADRA2A [PMID 16768462, 20030735]; ADRA2B [PMID 16768462, 20030735]; ADRA2C [PMID 16768462, 20030735]; AGT [PMID 16768462, 18331727]; AKT1 [PMID 16094411, 16768462]; ATOX1 [PMID 23896426, 32278528]; ATP2B1 [PMID 16452157, 16768462]; ATP2B4 [PMID 16452157, 16768462]; ATP7A [PMID 11350187, 14985339, 15467011, 15923132, 21336677, 23345593 and 5 more]; ATP7B [PMID 16549536, 23896426, 24368744, 24522273, 32278528]; BDKRB1 [PMID 16768462]; BDKRB2 [PMID 15363968, 16768462, 17571167, 18054572]; C5 [PMID 16768462, 19284563, 19346296]; CA1 [PMID 23720494, 23896426]; CASR [PMID 16768462, 17041782, 19781536, 21562303]; CAV3 [PMID 16768462, 21294223]; CCL11 [PMID 10984371, 16768462]; CCL13 [PMID 10984371, 16768462]; CCL2 [PMID 10984371, 16768462, 16771778]; CCL5 [PMID 10984371, 16768462]; CCL7 [PMID 10984371, 16768462].
ITIH2 has its state changed by CCR10 [PMID 12055238, 16768462]; CCR4 [PMID 12055238, 16768462]; CCR8 [PMID 12055238, 16768462]; CCR9 [PMID 12055238, 16768462]; CD28 [PMID 14607919, 16768462]; CHRM1 [PMID 12456425, 16768462]; CHRNA7 [PMID 16768462, 21051662, 21715663]; CHRNB2 [PMID 16768462, 21715663]; CLDN3 [PMID 23053666, 23896426]; CLDN4 [PMID 23053666, 23896426]; CXCL10 [PMID 16768462, 25833952]; CXCL12 [PMID 10984371, 11872090, 16768462]; CXCL2 [PMID 16768462, 25833952]; CXCL5 [PMID 16768462, 25833952]; CXCL8 [PMID 10984371, 11298490, 15748943, 16768462]; CXCL9 [PMID 12517959, 16768462, 25833952]; CXCR1 [PMID 11298490, 12055238, 16768462]; CXCR2 [PMID 11298490, 16768462, 25833952]; CXCR3 [PMID 12055238, 12517959, 16768462, 25833952]; CXCR4 [PMID 12055238, 16768462]; CXCR5 [PMID 12055238, 16768462]; CYP2E1 [PMID 16768462, 19028543]; CYSLTR1 [PMID 8014876, 9934474, 10391245, 10462554, 10509933, 11093801 and 6 more]; CYSLTR2 [PMID 11093801, 16768462]; EDN1 [PMID 16768462, 19429182].
ITIH2 has its state changed by EGF [PMID 1502195, 11527950, 16768462, 23896426]; ESR1 [PMID 23896426, 31689473]; F2 [PMID 2125206, 16768462, 22244921]; F2RL1 [PMID 16768462, 16793902, 17571167]; F2RL3 [PMID 16702038, 16768462]; FLOT1 [PMID 22669515, 25895662]; FLOT2 [PMID 22669515, 25895662]; GCLC [PMID 23896426]; GPBAR1 [PMID 16768462, 23022524]; HCAR3 [PMID 16768462, 19237584]; HRH1 [PMID 2419744, 11238657, 16768462, 19443731, 32061592]; HRH4 [PMID 11181941, 16768462, 17507084]; HSPA1B [PMID 16513158, 23896426]; IFNA1 [PMID 16005709, 23896426]; IFNA13 [PMID 16005709, 23896426]; IFNG [PMID 16768462, 19306086, 23747339, 23896426, 26609140]; IL1A [PMID 1502195, 9278552, 23896426]; IL1B [PMID 1502195, 16768462, 23747339, 23896426]; IL6 [PMID 16513158, 16768462, 20471814, 21333594, 23896426, 24576911]; ITPR1 [PMID 16768462, 17241155]; KCNN4 [PMID 14985237, 16768462]; KDR [PMID 16768462]; KNG1 [PMID 10535458, 15363968, 16768462, 18054572]; LEP [PMID 10965932, 16768462, 23896426]; MCOLN1 [PMID 20864526, 23896426].
ITIH2 has its state changed by MIR182 [PMID 22045813, 23896426]; MIR183 [PMID 22045813, 23896426]; MIR96 [PMID 22045813, 23896426]; MT1A [PMID 22995156, 23896426]; MT2A [PMID 20303360, 21328412, 23896426]; MTHFR [PMID 23896426, 24583748]; NBDY [PMID 23720494, 23896426]; NGB [PMID 19154338, 23896426]; OR1D2 [PMID 16768462, 21454470]; P2RX3 [PMID 12694404, 16768462]; P2RX7 [PMID 16768462]; P2RY1 [PMID 12694404, 16768462]; P2RY2 [PMID 16768462]; P2RY4 [PMID 12694404, 16768462]; PAFAH1B1 [PMID 15001556, 16768462]; PDGFB [PMID 16768462, 19576918]; PKD1 [PMID 15001556, 16768462]; PKD2 [PMID 15001556, 16768462]; PLA2G1B [PMID 15528384, 16768462]; PON2 [PMID 16141008, 16768462]; PPCDC [PMID 23720494, 23896426]; PRKCE [PMID 16768462, 16793902]; PRKD1 [PMID 15471852, 16768462]; PSEN1 [PMID 21239495, 23896426]; PTGDR2 [PMID 16256979, 16768462].
ITIH2 has its state changed by PTGIR [PMID 16768462]; PTH [PMID 16094769, 16768462]; RYR1 [PMID 16372898, 16768462, 18719443, 19191329]; SCO1 [PMID 21563821, 23896426]; SCO2 [PMID 21563821, 23345593, 23896426]; SCT [PMID 1220513, 16768462]; SELENBP1 [PMID 23720494, 23896426]; SLC11A2 [PMID 12388109, 16768462, 19306086, 22562489, 23764342, 23896426 and 1 more]; SLC30A1 [PMID 18615482, 23896426]; SLC30A10 [PMID 16768462, 22926781, 24576911, 26628504, 28860195]; SLC30A2 [PMID 17065149, 17126599, 17349999, 19494234, 19496757, 23896426]; SLC30A3 [PMID 17349999, 23896426]; SLC30A5 [PMID 17234632, 23896426]; SLC30A8 [PMID 16984975, 23896426]; SLC31A1 [PMID 23896426, 25594011, 32278528]; SLC31A2 [PMID 23896426, 24522273]; SLC39A1 [PMID 11301334, 12888280, 14525987, 15322118, 17126599, 23896426 and 1 more]; SLC39A14 [PMID 16768462, 23896426, 24576911, 28860195, 28904291]; SLC39A4 [PMID 12801924, 14709598, 15322118, 17126599, 17202136, 23896426]; SLC39A6 [PMID 12839489, 17126599, 18272141, 23896426]; SLC39A8 [PMID 18390834, 22345571, 23896426, 26102734, 34822840]; SLC40A1 [PMID 16768462, 22178646]; SLC47A1 [PMID 23896426, 27871888]; SLC47A2 [PMID 23896426, 27871888]; SLC8A1 [PMID 10329968, 23896426].
ITIH2 has its state changed by SMIM1 [PMID 23720494, 23896426]; SPHK1 [PMID 16768462]; STIM1 [PMID 16768462, 18439569]; TF [PMID 8782865, 16768462]; TGFA [PMID 9263032, 11527950, 16768462]; TGFB1 [PMID 15703175, 16768462]; TNF [PMID 7532385, 16513158, 16768462, 18704935, 19306086, 22345571 and 3 more]; TRPA1 [PMID 16768462, 17314320, 17684094, 19507004]; TRPC1 [PMID 16768462, 24953315]; TRPC6 [PMID 11535132, 14551041, 16768462, 21562303]; TRPM2 [PMID 16768462, 22036725]; TRPM7 [PMID 16768462, 19515901, 23896426, 30770447, 32080757]; TRPV1 [PMID 11606325, 16597917, 16768462, 17332266, 17508023, 19602228]; TRPV2 [PMID 16768462]; TRPV4 [PMID 16768462, 18355916]; TRPV5 [PMID 16768462, 23747339, 23896426, 23968883]; TRPV6 [PMID 16768462, 17292493, 19996302, 21146870, 23896426, 23968883 and 1 more]; UROD [PMID 16325539, 16768462]; VEGFA [PMID 14551041, 16768462, 30524369].
ITIH2 is affected by 2,3,7,8-tetrachlorodibenzodioxine [PMID 19770486, 20106945, 21632981, 33956508]; Ca ++ [PMID 16768462]; Copper; Manganese [PMID 16768462]; N(alpha)-methyl-L-tryptophan [PMID 31054353]; N-nitrosodiethylamine [PMID 21527772]; Zinc deficiency; aflatoxin B1 [PMID 27153756, 30157460]; aflatoxin M1 [PMID 30928695]; amiodarone [PMID 19774075]; aristolochic acid A [PMID 33212167]; benzo[a]pyrene [PMID 27901495]; bisphenol A [PMID 30903817, 33376534]; butanal [PMID 26079696]; cadmium atom; caffeine [PMID 35688186]; calcium dichloride [PMID 16768462]; cobalt dichloride [PMID 19376846, 24386269]; copper(II) sulfate [PMID 19549813]; cyclosporin A [PMID 20106945, 25562108, 27989131]; magnesium atom [PMID 16768462]; magnesium dichloride [PMID 16768462]; manganese(II) chloride [PMID 16768462]; nickel atom; olanzapine [PMID 25821032].
ITIH2 is affected by ozone [PMID 23033980]; paracetamol [PMID 29067470]; perfluorooctanoic acid [PMID 26879310]; phenobarbital [PMID 19159669]; propanal [PMID 26079696]; silicon dioxide [PMID 25895662]; sodium arsenite [PMID 28589171, 29301061, 29361514, 37682722]; valproic acid [PMID 25979313, 29154799].
ITIH2 is in a complex with TNFAIP6.